p-Cresol (cpd01042) in ModelSEED biochemistry

formula C7H8O, charge 0, mass 108.0; SMILES Cc1ccc(O)cc1; InChIKey IWDCLRJOBJJRNH-UHFFFAOYSA-N

Synonyms: 1-hydroxy-4-methylbenzene; 4-Cresol; 4-Hydroxytoluene; 4-Methylphenol; 4-cresol; 4-hydroxytoluene; 4-methylphenol; p-Kresol

KEGG C01468; MetaCyc CPD-108; ChEBI 17847; BiGG 4crsol

Formed in:
- Toluol => p-Cresol (rxn03937)
- H+ + 4-Hydroxyphenylacetate => CO2 + p-Cresol (rxn05061, EC 4.1.1.83)
- O2 + 4 H+ + 2 Tosylate => 2 Sulfite + 2 p-Cresol (rxn07478, EC 1.14.13.-)
- S-Adenosyl-L-methionine + L-Tyrosine + Donor-H2 <=> L-Methionine + 2 H+ + p-Cresol + 5'-Deoxyadenosine + Iminoglycine + Acceptor (rxn21631, EC 4.1.99.19)
- NADH + O2 + H+ + Toluol => H2O + NAD + p-Cresol (rxn27336, EC 1.14.13.-)
- O2 + Toluol + Donor-H2 <=> H2O + p-Cresol + Acceptor (rxn27337, EC 1.14.13.-)
- p-Cresol [inside] <=> p-Cresol [outside] (rxn29230)
- O2 + H+ + Tosylate => Sulfate + p-Cresol (rxn39849)
- S-Adenosyl-L-methionine + L-Tyrosine + AH2 <=> L-Methionine + p-Cresol + 5'-Deoxyadenosine + A + Iminoglycine (rxn40101)
- NADPH + S-Adenosyl-L-methionine + L-Tyrosine => NADP + L-Methionine + p-Cresol + 5'-Deoxyadenosine + Iminoglycine (rxn42709, EC 4.1.99.19)
Consumed in:
- NADPH + O2 + H+ + p-Cresol => H2O + NADP + 3-Methylcatechol (rxn02547, EC 1.14.13.7)
- H2O + p-Cresol + Ferredoxin <=> p-Hydroxybenzaldehyde + Reducedferredoxin (rxn06214, EC 1.17.99.1)
- H2O + p-Cresol + Oxidizedferredoxin <=> O2 + Toluol + Ferredoxin (rxn06413, EC 1.14.15.-)
- H2O + p-Cresol + A <=> p-Hydroxybenzaldehyde + AH2 (rxn07206, EC 1.17.99.1)
- p-Cresol => 2-Methylphloroglucinol (rxn07831)
- H2O + p-Cresol + 4 Ferredoxin <=> p-Hydroxybenzaldehyde + 4 Reducedferredoxin (rxn11963, EC 1.17.99.1)
- NADPH + O2 + H+ + p-Cresol => H2O + NADP + 4-Methylcatechol (rxn11985, EC 1.14.13.7)
- H2O + p-Cresol + 4 Oxidizedferredoxin <=> 4 H+ + p-Hydroxybenzaldehyde + 4 Reducedferredoxin (rxn14227, EC 1.17.99.1)
- H2O + p-Cresol + 2 Oxidizedferredoxin <=> O2 + 2 H+ + Toluol + 2 Reducedferredoxin (rxn15411, EC 1.14.15.-)
- H2O + p-Cresol + Acceptor <=> 2 H+ + p-Hydroxybenzaldehyde + Donor-H2 (rxn17194, EC 1.17.99.1)
- NADH + O2 + H+ + p-Cresol => H2O + NAD + 4-Methylcatechol (rxn20067, EC 1.14.13.-)
- H2O + p-Cresol + 4 Oxidized-Azurins <=> 4 H+ + p-Hydroxybenzaldehyde + 4 Reduced-Azurins (rxn44055, EC 1.17.9.1)
- Nicotinate ribonucleotide + p-Cresol => H+ + Niacin + 4-methylphenyl 5-phospho-alpha-D-ribofuranoside (rxn44689)
- 3-phosphoadenylylsulfate + p-Cresol <=> Adenosine 3-5-bisphosphate + H+ + 4-methylphenyl sulfate (rxn45610)
- H2O + p-Cresol + 2 Oxidized-Azurins <=> 2 H+ + 4-Hydroxy-benzylalcohol + 2 Reduced-Azurins (rxn45856)
- H2O + p-Cresol + 4 Oxidized azurin <=> 4 H+ + p-Hydroxybenzaldehyde + 4 Reduced azurin (rxn48958)
- H2O + p-Cresol + 2 Oxidized azurin <=> 2 H+ + 2 Reduced azurin + 4-Hydroxy-benzylalcohol (rxn54192)